Organism: Homo sapiens

Regulation collected from pathway and interaction resources:
- ADRM1+PSMA1+PSMA2+PSMA3+PSMA4+PSMA5+PSMA6+PSMA7+PSMB1+PSMB2+PSMB3+PSMB4+PSMB5+PSMB6+PSMB7+PSMC1+PSMC2+PSMC3+PSMC4+PSMC5+PSMC6+PSMD1+PSMD11+PSMD12+PSMD13+PSMD14+PSMD2+PSMD3+PSMD4+PSMD6+PSMD7+PSMD8+SEM1 complex inhibits [this complex] [SIGNOR; PMID 15571818]

Target: S+RPS27A
Identifier: complex of P0DTC2_P62979